alpha-D-ribose 1-methylphosphonate 5-triphosphate synthase subunit PhnG
KEGG ortholog K06166
Symbol: phnG
EC: 2.7.8.37

Reactions catalysed:
* ATP + Methylphosphonate <=> alpha-D-Ribose 1-methylphosphonate 5-triphosphate + Adenine (R10185)

Pathways:
* Phosphonate and phosphinate metabolism (map00440)
* Metabolic pathways (map01100)

Functional classification:
* Enzymes > 2. Transferases > 2.7  Transferring phosphorus-containing groups > 2.7.8  Transferases for other substituted phosphate groups > 2.7.8.37  alpha-D-ribose 1-methylphosphonate 5-triphosphate synthase

Genes in model organisms:
* Escherichia coli K-12 MG1655: phnG
* Pseudomonas aeruginosa PAO1: PA3380

Cross-references:
* COG: COG3624
* GO: 0061693

References:
* Kamat SS et al. Intermediates in the transformation of phosphonates to phosphate by bacteria. Nature 480:570-3 (2011) doi:10.1038/nature10622
